# snail 1
KEGG ortholog K05707
Symbol: SNAI1

Pathways
Adherens junction (map04520)

Functional classification
KEGG Orthology (KO) > Brite Hierarchies > Protein families: genetic information processing > Transcription factors
Transcription factors > Eukaryotic type > Zinc finger > Cys2His2 Snail

Genes in model organisms
Homo sapiens (human): SNAI1
Mus musculus (house mouse): Snai1
Rattus norvegicus (rat): Snai1
Danio rerio (zebrafish): snai1a, snai1b

References
Peinado H et al. A molecular role for lysyl oxidase-like 2 enzyme in snail regulation and tumor progression. EMBO J 24:3446-58 (2005) doi:10.1038/sj.emboj.7600781
